Copper Tolerance Mechanism of the Novel Marine Multi-Stress Tolerant Yeast Meyerozyma guilliermondii GXDK6 as Revealed by Integrated Omics Analysis
Copper Tolerance Mechanism of the Novel Marine Multi-Stress Tolerant Yeast Meyerozyma guilliermondii GXDK6 as Revealed by Integrated Omics Analysis. Ru Bu, et al. Front Microbiol. 2021;12:771878. PMC8637192, F6

GXDK6 copper ion tolerance mechanism. “+” Indicates that the metabolic pathway, gene expression, enzyme activity, or substance content significantly upregulated under copper stress, whereas “–” indicates that the gene expression, enzyme activity, or substance content significantly downregulated compared with that in the copper ion-free group.

Candidate Homo sapiens genes, from OCR of the figure and alias matching: CAT, GCLC, GSS, MPI, CIT, GPI
